Thermodynamics of the reactions of phosphomevalonate kinase (EC 2.7.4.2), NIST TECRDB

ATP(aq) + (R)-5-phosphomevalonate(aq) = ADP(aq) + (R)-5-diphosphomevalonate(aq)
  Popjak G.; Methods Enzymol.; 15 393 (1969). Method: spectrophotometry. Buffer: Tris (0.050 mol dm-3) + HCl.
  - K' 1, T 310.15 K, pH 7.3, rating C
ATP(aq) + (R)-5-phosphomevalonate(aq) = ADP(aq) + (R)-5-diphosphomevalonate(aq)
  Lee C.H.; O'Sullivan W.J.; J. Biol. Chem.; 260 13909 (1985). Method: NMR and radioassay. Buffer: Hepes (0.10 mol dm-3) + KOH.
  - K' 1.7, T 303.15 K, pH 8, rating B